Organism: Methanothrix soehngenii (strain ATCC 5969 / DSM 3671 / JCM 10134 / NBRC 103675 / OCM 69 / GP-6) (Methanosaeta concilii)

Sub-pathway: IMP from hypoxanthine
Step 1 of 1: Hypoxanthine/guanine phosphoribosyltransferase, gene hpt (MCON_2988), UniProt F4BT36, EC 2.4.2.8
  IMP + diphosphate = hypoxanthine + 5-phospho-alpha-D-ribose 1-diphosphate [RHEA:17973]
  GMP + diphosphate = guanine + 5-phospho-alpha-D-ribose 1-diphosphate [RHEA:25424]
  Location: Cytoplasm
  Evidence for the pathway: by sequence model

Pathway: IMP biosynthesis via salvage pathway (purine metabolism) in Methanothrix soehngenii (strain ATCC 5969 / DSM 3671 / JCM 10134 / NBRC 103675 / OCM 69 / GP-6) (Methanosaeta concilii).
